Increased, Sterol Regulatory Element Binding Protein 2 (SREBP2) protein expression leads to Increased, cholesterol synthesis enzymes
Key event relationship 3367, AOP-Wiki
Upstream event: Increased, Sterol Regulatory Element Binding Protein 2 (SREBP2) protein expression
Downstream event: Increased, cholesterol synthesis enzymes

Taxa (evidence): mammals (high)
Life stages: All life stages (moderate)
Sex: Unspecific (high)

Part of:
- Activation, Pregnane-X receptor, NR1I2 leads to increased plasma low-density lipoprotein (LDL) cholesterol via increased cholesterol synthesis (AOP 545)

Description:
Sterol Regulatory Element Binding Transcription Protein 2 (SREBP2) is synthesized as an inactive precursor protein, with inactive form located in the endoplasmic reticulum membrane (Horton et al. 2002). SREBP2 has an important role in lipid synthesis regulation. At low cholesterol levels, free SREBP cleavage-activating protein (SCAP) binds to Coat Protein Complex II (COPII; Ouyang et al. 2020). The SCAP-COPII complex enables Sterol Regulatory Element Binding Proteins (SREBPs) to move through the endoplasmic reticulum to the Golgi, where membrane-bound transcription factor site-1-protease (S1P) and site-2-protease (S2P) enable proteolytic processing that allows SREBPs to enter the nucleus (Yabe et al. 2002; Yang et al. 2002). In the nucleus, SREBP2 increases gene expression for enzymes involved in the mevalonate pathway of cholesterol synthesis (Sakakura et al. 2001; Ouyang et al. 2020; Itkonen et al., 2023) including not only rate-limited enzymes including 3-hydroxy-3-methylglutarylcoenzyme (HMGCR) (Sakakura et al. 2001; Itkonen et al. 2023) but many enzymes in the pathway: mevalonate kinase, mevalonate pyrophosphate decarboxylase, isopentenyl phosphate isomerase, geranylgeranyl pyrophosphate synthase, farnesyl pyrophosphate synthase, squalene synthase, squalene epoxidase, lanosterol synthase, lanosterol demethylase, and 7-dehydro-cholesterol reductase (Sakakura et al. 2001; Horton et al. 2002). At high cholesterol levels, INSIG1 binds to SCAP, competitively inhibiting the ability of SCAP to bind to COPII (Ouyang et al. 2020). SREBPs are retained in the endoplasmic reticulum rather than being transferred to the Golgi, reducing levels of cholesterol synthesis (Ouyang et al. 2020; Itkonen et al., 2023).

Evidence collection:
This Key Event Relationship was developed as part of an Environmental Protection Agency effort to represent putative AOPs from peer-reviewed literature which were heretofore unrepresented in the AOP-Wiki. Itkonen et al. (2023) focused on identifying Adverse Outcome Pathways that linked PXR activation to increased level of plasma low-density lipoprotein (LDL) cholesterol through review of existing literature, and provided initial network analysis.
Cited empirical studies are focused on increased SREBP2 expression and resulting increased cholesterol synthesis enzymes in mammals, in support of development of AOP 545 for Itkonen et al. (2023) content.
Authors of KER 3367 did a further evaluation of published peer-reviewed literature to provide additional evidence in support of the key event relationship.

Biological plausibility:
Sterol Regulatory Element Binding Protein-2 (SREBP2) and cholesterol synthesis enzymes have been studied in a variety of gene-knockout, gene transfection, and diet studies designed to disrupt maintenance of lipid homeostasis in laboratory mammals. Evidence from gene expression and protein expression studies show a consistent response in increase of SREBP2 activity leading to an increase in cholesterol synthesis enzymes abundance and activity. In addition, study of cholesterol and lipid levels, as well as binding/activation of SREBP by SREBP cleavage-activating protein (SCAP), help to understand the mechanism for regulation of cholesterol synthesis in this key event relationship.

Empirical evidence:
Species | Duration | Dose | Increased SREBP2 activity? | Increased cholesterol synthesis enzymes? | Summary | Citation
Mouse (Mus musculus) | 12-16 weeks | Transgenic mice that overexpress SREBP2. | yes | yes | Transgenic mice that overexpress SREBP2 compared to wild-type mice led to statistically significant increased gene expression of 19 loci that code for enzymes involved in cholesterol synthesis in transgenic mice versus wild-type mice. | Horton et al. (2003)
Mouse (Mus musculus) | 10 weeks | Transgenic mice that overexpress SREBP2. | yes | yes | Transgenic mice that overexpress SREBP2 compared to wild-type mice led to statistically increased gene expression loci that code for enzymes involved in cholesterol synthesis in transgenic mice versus wild-type mice including HMG-CoA reductase (HMGCR) and HMGCoA synthase (HMGCS). | Maxwell et al. (2003)
Human (Homo sapiens) | 24 hours | Transgenic, gene knock-out in HeLa cells. | yes | yes | A combination of gene transfection for SREBP2 and gene knock-out studies in human (HeLa) cells showed statistically significant increase in SREBP2 gene expression led to statistically significant gene expression of 3-hydroxy-3-methylglutaryl-coenzyme A reductase (HMGCR), coding for a rate-limiting enzyme in cholesterol synthesis. | Howe et al. (2017)
Mouse (Mus musculus) | 16 weeks | 60% calories from fat (High fat diet) for 15 weeks, 50 mg/kg pregnenolone-16α-carbonitrile. | yes | yes | 6 week old C57BL/6 N mice had statistically significant increase in SREBP2 gene and protein expression leading to statistically significant protein expression of hydroxymethylglutaryl-CoA reductase (HMGCR) and Liver 24-dehydrocholesterol reductase (DHCR24), enzymes involved in cholesterol synthesis, gene expression levels at these two loci and approximately 20 other loci for cholesterol synthesis enzymes increased but were not statistically analyzed. | Karpale et al. (2021)

Taxonomic applicability:
Life Stage: All life stages.
Sex: Applies to both males and females.
Taxonomic: Primarily studied in humans and laboratory rodents.

References:
Horton, J.D., Goldstein, J.L., and Brown, M.S. 2002. SREBPs: activators of the complete program of cholesterol and fatty acid synthesis in the liver. Journal of Clinical Investigation 109: 1125–1131.
Horton, J.D., Shah, N.A., Warrington, J.A., Anderson, N.N., Park, S.W., Brown, M.S., and Goldstein, J.L. 2003. Combined analysis of oligonucleotide microarray data from transgenic and knockout mice identifies direct SREBP target genes. Proceedings of the National Academy of Sciences 100(21): 12027–12032.
Howe, V., Sharpe, L.J., Prabhu, A.V., and Brown, A.J. 2017. New insights into cellular cholesterol acquisition: promoter analysis of human HMGCR and SQLE, two key control enzymes in cholesterol synthesis. Biochim Biophys Acta 1862: 647–657.
Itkonen, A., Hakkola, J., and Rysa, J. 2023. Adverse outcome pathway for pregnane X receptor‑induced hypercholesterolemia. Archives of Toxicology 97: 2861–2877.
Karpale, M. Karajamaki, A.J., Kummu, O., Gylling, H., Hyotylainen, T., Oresic, M., Tolonen, A., Hautajarvi, H., Savolainen, M.J., Ala-Korpela, M., Hukkanen, J., and Hakkola, J. 2021. Activation of pregnane X receptor induces atherogenic lipids and PCSK9 by a SREBP2-mediated mechanism. British Journal of Pharmacology 178: 2461–2481.
Maxwell, K.N., Soccio, R.E., Duncan, E.M., Sehayek, E., and Breslow, J.L. 2003. Novel putative SREBP and LXR target genes identified by microarray analysis in liver of cholesterol-fed mice. Journal of Lipid Research 44: 2109-2119.
Ouyang, S., Mo, Z., Sun, S., Yin, K., and Lv, Y. 2020. Emerging role of Insig-1 in lipid metabolism and lipid disorders. Clinica Chimica Acta 508: 206–212.
Sakakura, Y., Shimano, H., Sone, H., Takahashi, A., Inoue, K., Toyshima, H., Suzuki, S. and Yamada, N. 2001. Sterol regulatory element-binding proteins induce an entire pathway of cholesterol synthesis. Biochemical and Biophysical Research Communications 286: 176–183.
Yabe, D., Brown, M.S., and Goldstein, J.L. 2002. Insig-2, a second endoplasmic reticulum protein that binds SCAP and blocks export of sterol regulatory element-binding proteins. Proceedings of the National Academy of Sciences 99(20): 12753–12758.
Yang, T., Espenshade, P.J., Wright, M.E., Yabe, D., Gong, Y., Aebersold, R., Goldstein, J.L., and Brown, M.S. 2002. Crucial step in cholesterol homeostasis: sterols promote binding of SCAP to INSIG-1, a membrane protein that facilitates retention of SREBPs in ER. Cell 110: 489–500.
NOTE: Italics indicate edits from John Frisch October 2024.